Pathway figure: Glucose metabolic shifts in VSMCs in the context of vascular diseases
Paper: Reprogrammed glucose metabolism in vascular smooth muscle cells and its implications for vascular diseases. Qian Ma, et al. Pharmacol Res. 2025 Nov;221(NA). PMC13277799, F2
Possible Homo sapiens genes, matched automatically to the figure's text: G6PD, HK1, HIF1A, MTOR, PGK1, GAPDH, OGT, KLF4, ENO1, LDHA, PDK1, PAH

Caption: The glucose metabolic shifts in VSMCs in the context of vascular diseases. Scheme depicting glucose metabolic shifts in VSMCs and their pathological consequences. Increased glucose uptake via GLUT promotes enhanced glycolytic flux, the hexosamine biosynthesis pathway (HBP), and alterations in the pentose phosphate pathway (PPP). Key metabolic enzymes, including HK1/2, PFK1, PFKFB3, PGK1, ENO1/2, and LDHA, show upregulation, driving glycolysis and lactate production. These shifts are regulated by pathways involving HIF-1α, mTOR, KLF4, and TGF-β signaling, which influence metabolic reprogramming and cellular functions. Concurrently, HBP activity increases O-GlcNAc protein modification via OGT. PPP pathway is also upregulated via G6PD. The metabolic alterations lead to phenotypic changes in VSMCs, including increased proliferation, migration, inflammation, and osteogenic differentiation. These changes contribute to the progression of vascular diseases such as atherosclerosis, pulmonary arterial hypertension (PAH), aneurysm formation, and vascular calcification. Pharmacological inhibitors (e.g., 3PO, PFK15, SKN) targeting specific metabolic enzymes are indicated as potential therapeutic strategies to mitigate these pathological outcomes. HIF-1α, Hypoxia-inducible factor 1α; mTOR, mammalian target of rapamycin; KLF4, krüppel-like factor 4; TGF-β, transforming growth factor-β; 3PO, 3-(3-pyridinyl)-1-(4-pyridinyl)-2-propen-1-one; PFK15, 1-(4-pyridinyl)-3-(2-quinolinyl)-2-propen-1-one; SKN, Shikonin; 3-BrPA, 3-bromopyruvate; EPI, epiandrosterone; DHEA, dehydroepiandrosterone; DN adeno, dominant negative adenoviral construct
